alanyl-tRNA synthetase
KEGG ortholog K01872
Symbol: AARS, alaS
EC: 6.1.1.7

[Reactions catalysed]
ATP + L-Alanine + tRNA(Ala) <=> AMP + Diphosphate + L-Alanyl-tRNA (R03038)

[Pathways]
Aminoacyl-tRNA biosynthesis (map00970)

[Diseases]
Charcot-Marie-Tooth disease (H00264)
Early infantile epileptic encephalopathy (H00606)
Trichothiodystrophy (H00866)
Combined oxidative phosphorylation deficiency (H00891)
Hereditary diffuse leukoencephalopathy with spheroids (H01807)
Leukoencephalopathy, progressive, with ovarian failure (H02200)

[Functional classification]
KEGG Orthology (KO) > Brite Hierarchies > Protein families: metabolism > Amino acid related enzymes
KEGG Orthology (KO) > Brite Hierarchies > Protein families: genetic information processing > Transfer RNA biogenesis
Enzymes > 6. Ligases > 6.1  Forming carbon-oxygen bonds > 6.1.1  Ligases forming aminoacyl-tRNA and related compounds > 6.1.1.7  alanine---tRNA ligase
Amino acid related enzymes > Aminoacyl-tRNA synthetase > Class II (C/G)
Transfer RNA biogenesis > Eukaryotic type > Aminoacyl-tRNA synthetases (AARSs) > Other AARSs
Transfer RNA biogenesis > Prokaryotic type > Aminoacyl-tRNA synthetases (AARSs) > Other AARSs
Aminoacyl-tRNA synthetases [br01613.html] > Aminoacyl-tRNA synthetases in prokaryotes and eukaryotes

[Genes in model organisms]
Homo sapiens (human): AARS1, AARS2
Mus musculus (house mouse): Aars2, Aars1
Drosophila melanogaster (fruit fly): AlaRS, AlaRS-m
Caenorhabditis elegans (nematode): aars-2, aars-1
Saccharomyces cerevisiae (budding yeast): ALA1
Arabidopsis thaliana (thale cress): ALATS, EMB1030
Escherichia coli K-12 MG1655: alaS
Bacillus subtilis subsp. subtilis 168: alaS
Rattus norvegicus (rat): Aars1, Aars2
Danio rerio (zebrafish): aars1, aars2
Schizosaccharomyces pombe (fission yeast): ala1
Oryza sativa japonica (Japanese rice): 4348211, 9266147
Mycobacterium tuberculosis H37Rv: alaS
Pseudomonas aeruginosa PAO1: alaS
Synechocystis sp. PCC 6803: alaS

[Cross-references]
COG: COG0013
GO: 0004813

[References]
Lee JW et al. Editing-defective tRNA synthetase causes protein misfolding and neurodegeneration. Nature 443:50-5 (2006) doi:10.1038/nature05096
Park SG et al. Aminoacyl tRNA synthetases and their connections to disease. Proc Natl Acad Sci U S A 105:11043-9 (2008) doi:10.1073/pnas.0802862105
Ling J et al. Aminoacyl-tRNA synthesis and translational quality control. Annu Rev Microbiol 63:61-78 (2009) doi:10.1146/annurev.micro.091208.073210
